Text mining of the figure suggests these Homo sapiens genes: SMC3, E2F4, SMAD4, MDM2, SKP2, BUB1, BUB3, PCNA, CDK2, CDK7, PLK1, CDC45, MYT1, DBF4, ORC1, ORC3

Caption: KEGG pathway (pathways in cancer) analysis with predicated target genes from upregulated miRNAs. These pathways in cancer are a combination of many different but relevant pathways, such as MAPK signaling pathway, mTOR signaling pathway, and apoptosis signaling pathway. Green boxes with red star represent the potential genes targeted by selected miRNAs
Paper: Oncomirs miRNA-221/222 and Tumor Suppressors miRNA-199a/195 Are Crucial miRNAs in Liver Cancer: A Systematic Analysis. Yanhu Li, et al. Dig Dis Sci. 2016;61(8):2315-2327. PMC4943968, Fig. 3
Pathway figure: KEGG pathway (pathways in cancer) analysis with predicated target genes from upregulated miRNAs
